MNXR100730: 3 beta-hydroxysteroid dehydrogenase type 1

Reaction: H(+) + 3beta,16alpha-dihydroxy-androst-5-en-17-one + NADPH = NADP(+) + 5alpha-androstan-3,17-dione + H2O
Mass and charge balanced.
Compounds:
- H(+) (MNXM1; mnx:PROTON), H, charge 1, SMILES [H+]
- 3beta,16alpha-dihydroxy-androst-5-en-17-one (MNXM2595; chebi:27771), C19H28O3, charge 0, SMILES C[C@]12CC[C@H](O)CC1=CC[C@@H]1[C@@H]2CC[C@]2(C)C(=O)[C@H](O)C[C@@H]12
- NADPH (MNXM738702; chebi:57783), C21H26N7O17P3, charge -4, SMILES NC(=O)C1=CN([C@@H]2O[C@H](COP(=O)([O-])OP(=O)([O-])OC[C@H]3O[C@@H](N4C=NC5=C4N=CN=C5N)[C@H](OP(=O)([O-])[O-])[C@@H]3O)[C@@H](O)[C@H]2O)C=CC1
- NADP(+) (MNXM5; chebi:58349), C21H25N7O17P3, charge -3, SMILES NC(=O)C1=CC=C[N+]([C@@H]2O[C@H](COP(=O)([O-])OP(=O)([O-])OC[C@H]3O[C@@H](N4C=NC5=C4N=CN=C5N)[C@H](OP(=O)([O-])[O-])[C@@H]3O)[C@@H](O)[C@H]2O)=C1
- 5alpha-androstan-3,17-dione (MNXM730559; chebi:15994), C19H28O2, charge 0, SMILES C[C@]12CCC(=O)C[C@@H]1CC[C@@H]1[C@@H]2CC[C@]2(C)C(=O)CC[C@@H]12
- H2O (WATER; mnx:WATER), H2O, charge 0, SMILES [H]O[H]

The same reaction in each source database:
- BiGG HSD3B3r (3 beta-hydroxysteroid dehydrogenase type 1): H2O H2O + Nicotinamide adenine dinucleotide phosphate + 5alpha-androstane-3,17-dione = H+ + Nicotinamide adenine dinucleotide phosphate - reduced + 16alpha-hydroxydehydroepiandrosterone
- VMH HSD3B3r: h + Nicotinamide adenine dinucleotide phosphate - reduced + 16alpha-hydroxydehydroepiandrosterone => Water + Nicotinamide adenine dinucleotide phosphate + 5alpha-androstane-3,17-dione
